PRP39 (SGD:S000004509)
GO-CAM causal activity model. Organism: Saccharomyces cerevisiae S288C.

Annotated activities:
- PRP39 acts in mRNA 5'-splice site recognition [PMID 8196608]
Other statements:
- PRP39 (contributes to pre-mRNA 5'-splice site binding) [PMID 8196608]
- PRP39 (part of U1 snRNP) [PMID 8196608]
- PRP39 (part of U2-type prespliceosome) [PMID 16618970]
- PRP39 (part of commitment complex) [PMID 8196608]